Reaction: 2400 CMP + 2400 diphosphate + lipo3-24_BS + 2400 AMP = 2400 D-alanine + 2400 ATP + d12dg_BS + 2400 CDP-glycerol + 2400 H2O
Not balanced or not checked.

The same reaction in each source database:
- ModelSEED: 2400 H2O + 2400 ATP + 2400 D-Alanine + 2400 CDPglycerol + d12dg_BS = 2400 PPi + 2400 AMP + 2400 CMP + 7200 H+ + lipo3-24_BS

Names: LIPO3S24_BS; lipoteichoic acid synthesis (n=24), unliked, D-alanine substituted; lipoteichoic acid synthesis (n=24), unlinked, D-alanine substituted

Source identifiers: ModelSEED rxn05264
MetaNetX MNXR134828
